DNA ligase (ATP) (EC 6.5.1.1): catalytic mechanism

DNA ligase is an essential enzyme required for the repair, replication and recombination of DNA. In all organisms except the prokaryotes it is dependent on the hydrolysis of ATP to AMP and pyrophosphate.
Reference protein: DNA ligase, 1.3 (P00969) of Escherichia phage T7 (Bacteriophage T7)
Reaction: ATP(4-) (CHEBI:30616) + dAMP 5'-end residue (CHEBI:53099) + dAMP 3'-end residue (CHEBI:53113) => diphosphate(4-) (CHEBI:18361) + adenosine 5'-monophosphate(2-) (CHEBI:456215) + poly(deoxyadenylic acid) (CHEBI:73276)

Mechanism proposal 1 (rating 3 of 3): Lys34 acts as a nucleophile and attacks the alpha-phosphate of ATP in a substitution reaction, liberating pyrophosphate and forming an intermediate covalently bound to the enzyme. The phosphate group of the first strand of DNA acts as a nucleophile and attacks the phosphate bound to Lys34 in a substitution reaction, liberating Lys34 and forming a DNA-AMP complex. The AMP phosphate deprotonates the hydroxyl group of the second DNA molecule, which then acts as a nucleophile and attacks the DNA phosphate of the DNA-AMP complex in a substitution reaction, liberating AMP and the ligated DNA.
Step 1. Lys34 acts as a nucleophile and attacks the alpha-phosphate of ATP in a substitution reaction, liberating pyrophosphate and forming an intermediate covalently bound to the enzyme. Mg(II), Lys238 and Lys240 stabilise the intermediates formed, Lys238 positions the pyrophosphate leaving group, allowing for the in-line mechanism to occur.
Step 2. The phosphate group of the first strand of DNA acts as a nucleophile and attacks the phosphate bound to Lys34 in a substitution reaction, liberating Lys34 and forming a DNA-AMP complex. Mg(II), Lys238 and Lys240 stabilise the intermediates formed.
Step 3. The AMP phosphate deprotonates the hydroxyl group of the second DNA molecule, which then acts as a nucleophile and attacks the DNA phosphate of the DNA-AMP complex in a substitution reaction, liberating AMP and the ligated DNA. Mg(II), Lys238 and Lys240 stabilise the intermediates formed.
Chemical components: enzyme-substrate complex formation, intermediate terminated, overall product formed, bimolecular nucleophilic substitution, native state of enzyme regenerated, enzyme-substrate complex cleavage, overall reactant used, intermediate formation, proton transfer
References: DNA Ligase: Structure, Mechanism, and Function (PMID:4377758); Crystal Structure of an ATP-Dependent DNA Ligase from Bacteriophage T7 (PMID:8653795); Nick recognition by DNA ligases (PMID:10656817); Role of Nucleotidyl Transferase Motif V in Strand Joining byChlorella Virus DNA Ligase (PMID:11751916); Location of the active site for enzyme-adenylate formation in DNA ligases. (PMID:1988940); Crystal Structure of Eukaryotic DNA Ligase–Adenylate Illuminates the Mechanism of Nick Sensing and Strand Joining (PMID:11106756); Kinetic mechanism of the Mg2+-dependent nucleotidyl transfer catalyzed by T4 DNA and RNA ligases. (PMID:11687591)

Catalytic residues:
- Lys238 (Lys238 in PDB 1a0i chain A, CATH 3.30.1490.70): electrostatic stabiliser, hydrogen bond donor, steric role
- Lys34 (Lys34 in PDB 1a0i chain A, CATH 3.30.1490.70): hydrogen bond donor, nucleofuge, nucleophile, polar interaction
- Lys240 (Lys240 in PDB 1a0i chain A, CATH 3.30.1490.70): electrostatic stabiliser, hydrogen bond donor
